Brummel-Ziedins2012 - Contribution of the PC pathway to thrombin generation (BioModels MODEL1807180002)

Publication: PMID 22984498
Annotated as: GO:0007596

Mathematical model of the blood coagulation cascade including meizothrombin, protein C, thrombomodulin, factor VIIIa fragments, partially proteolyzed factor Va species and inactive factor Va fragments.

Compartments: compartment (size 1)

Species
- TF: initial 5e-12
- TF:VII: symbol TF_VII; initial 0
- VII: initial 1e-08
- TF:VIIa: symbol TF_VIIa; initial 0
- VIIa: initial 0
- Xa: initial 0
- IIa: initial 0
- TF:VIIa:X: symbol TF_VIIa_X; initial 0
- X: initial 1.6e-07
- TF:VIIa:Xa: symbol TF_VIIa_Xa; initial 0
- IX: initial 9e-08
- TF:VIIa:IX: symbol TF_VIIa_IX; initial 0
- IXa: initial 0
- II: initial 1.4e-06
- VIII: initial 7e-10
- VIIIa: initial 0
- IXa:VIIIa: symbol IXa_VIIIa; initial 0
- IXa:VIIIa:X: symbol IXa_VIIIa_X; initial 0
- VIII.Ica1: symbol VIII_Ica1; initial 0
- VIII.a2: symbol VIII_a2; initial 0
- V: initial 2e-08
- Va: initial 0
- Xa:Va: symbol Xa_Va; initial 0
- Xa:Va:II: symbol Xa_Va_II; initial 0
- mIIa: initial 0
- TFPI: initial 2.5e-09
- Xa:TFPI: symbol Xa_TFPI; initial 0
- TF:VIIa:Xa:TFPI: symbol TF_VIIa_Xa_TFPI; initial 0
- ATIII: initial 3.6e-06
- Xa:ATIII: symbol Xa_ATIII; initial 0
- mIIa:ATIII: symbol mIIa_ATIII; initial 0
- IXa:ATIII: symbol IXa_ATIII; initial 0
- IIa:ATIII: symbol IIa_ATIII; initial 0
- TF:VIIa:ATIII: symbol TF_VIIa_ATIII; initial 0
- TM: initial 1e-09
- TM:IIa: symbol TM_IIa; initial 0
- PC: initial 6.5e-08
- TM:IIa:PC: symbol TM_IIa_PC; initial 0
- APC: initial 0
- APC:Va: symbol APC_Va; initial 0
- Va5: initial 0
- Va3: initial 0
- APC:Va5: symbol APC_Va5; initial 0
- APC:Va3: symbol APC_Va3; initial 0
- Va53: initial 0
- HCF: initial 0
- LCA1: initial 0
- APC:LCA1: symbol APC_LCA1; initial 0
- TM:IIa:APC: symbol TM_IIa_APC; initial 0
- Xa:Va5: symbol Xa_Va5; initial 0
- Xa:Va3: symbol Xa_Va3; initial 0
- Xa:Va5:II: symbol Xa_Va5_II; initial 0
- Xa:Va3:II: symbol Xa_Va3_II; initial 0
- TM:mIIa: symbol TM_mIIa; initial 0
- TM:mIIa:PC: symbol TM_mIIa_PC; initial 0
- Xa:Va53: symbol Xa_Va53; initial 0
- Xa:Va53:II: symbol Xa_Va53_II; initial 0
- II:Va: symbol II_Va; initial 0

Reactions
1. R01: TF + VII <=> TF:VII
   rate = compartment * (k02 * TF * VII - k01 * TF_VII)
2. R02: TF + VIIa <=> TF:VIIa
   rate = compartment * (k04 * TF * VIIa - k03 * TF_VIIa)
3. R03: TF:VIIa + VII => TF:VIIa + VIIa
   rate = compartment * k05 * TF_VIIa * VII
4. R04: Xa + VII => Xa + VIIa
   rate = compartment * k06 * Xa * VII
5. R05: IIa + VII => IIa + VIIa
   rate = compartment * k07 * IIa * VII
6. R06: TF:VIIa + X <=> TF:VIIa:X
   rate = compartment * (k09 * TF_VIIa * X - k08 * TF_VIIa_X)
7. R07: TF:VIIa:X => TF:VIIa:Xa
   rate = compartment * k10 * TF_VIIa_X
8. R08: TF:VIIa + Xa <=> TF:VIIa:Xa
   rate = compartment * (k12 * TF_VIIa * Xa - k11 * TF_VIIa_Xa)
9. R09: TF:VIIa + IX <=> TF:VIIa:IX
   rate = compartment * (k14 * TF_VIIa * IX - k13 * TF_VIIa_IX)
10. R10: TF:VIIa:IX => TF:VIIa + IXa
   rate = compartment * k15 * TF_VIIa_IX
11. R11: Xa + II => Xa + IIa
   rate = compartment * k16 * Xa * II
12. R12: IIa + VIII => IIa + VIIIa
   rate = compartment * k17 * IIa * VIII
13. R13: IXa + VIIIa <=> IXa:VIIIa
   rate = compartment * (k19 * IXa * VIIIa - k18 * IXa_VIIIa)
14. R14: IXa:VIIIa + X <=> IXa:VIIIa:X
   rate = compartment * (k21 * IXa_VIIIa * X - k20 * IXa_VIIIa_X)
15. R15: IXa:VIIIa:X => IXa:VIIIa + Xa
   rate = compartment * k22 * IXa_VIIIa_X
16. R16: VIIIa <=> VIII.Ica1 + VIII.a2
   rate = compartment * (k24 * VIIIa - k23 * VIII_Ica1 * VIII_a2)
17. R17: IXa:VIIIa:X => VIII.Ica1 + VIII.a2 + IXa
   rate = compartment * k25 * IXa_VIIIa_X
18. R18: IXa:VIIIa => VIII.Ica1 + VIII.a2 + IXa
   rate = compartment * k25 * IXa_VIIIa
19. R19: IIa + V => IIa + Va
   rate = compartment * k26 * IIa * V
20. R20: Xa + Va <=> Xa:Va
   rate = compartment * (k28 * Xa * Va - k27 * Xa_Va)
21. R21: Xa:Va + II <=> Xa:Va:II
   rate = compartment * (k30 * Xa_Va * II - k29 * Xa_Va_II)
22. R22: Xa:Va:II => Xa:Va + mIIa
   rate = compartment * k31 * Xa_Va_II
23. R23: mIIa + Xa:Va => IIa + Xa:Va
   rate = compartment * k32 * mIIa * Xa_Va
24. R24: Xa + TFPI <=> Xa:TFPI
   rate = compartment * (k34 * Xa * TFPI - k33 * Xa_TFPI)
25. R25: TF:VIIa:Xa + TFPI <=> TF:VIIa:Xa:TFPI
   rate = compartment * (k36 * TF_VIIa_Xa * TFPI - k35 * TF_VIIa_Xa_TFPI)
26. R26: TF:VIIa + Xa:TFPI => TF:VIIa:Xa:TFPI
   rate = compartment * k37 * TF_VIIa * Xa_TFPI
27. R27: Xa + ATIII => Xa:ATIII
   rate = compartment * k38 * Xa * ATIII
28. R28: mIIa + ATIII => mIIa:ATIII
   rate = compartment * k39 * mIIa * ATIII
29. R29: IXa + ATIII => IXa:ATIII
   rate = compartment * k40 * IXa * ATIII
30. R30: IIa + ATIII => IIa:ATIII
   rate = compartment * k41 * IIa * ATIII
31. R31: TF:VIIa + ATIII => TF:VIIa:ATIII
   rate = compartment * k42 * TF_VIIa * ATIII
32. R32: TM + IIa <=> TM:IIa
   rate = compartment * (k44 * TM * IIa - k43 * TM_IIa)
33. R33: TM:IIa + PC <=> TM:IIa:PC
   rate = compartment * (k46 * TM_IIa * PC - k45 * TM_IIa_PC)
34. R34: TM:IIa:PC => TM:IIa + APC
   rate = compartment * k47 * TM_IIa_PC
35. R35: TM:IIa + ATIII => IIa:ATIII + TM
   rate = compartment * k48 * TM_IIa * ATIII
36. R36: APC + Va <=> APC:Va
   rate = compartment * (k50 * APC * Va - k49 * APC_Va)
37. R37: APC:Va => APC + Va5
   rate = compartment * k51 * APC_Va
38. R38: APC:Va => APC + Va3
   rate = compartment * k52 * APC_Va
39. R39: APC + Va5 <=> APC:Va5
   rate = compartment * (k50 * APC * Va5 - k49 * APC_Va5)
40. R40: APC + Va3 <=> APC:Va3
   rate = compartment * (k50 * APC * Va3 - k49 * APC_Va3)
41. R41: APC:Va3 => APC + Va53
   rate = compartment * k51 * APC_Va3
42. R42: APC:Va5 => APC + Va53
   rate = compartment * k52 * APC_Va5
43. R43: Va3 => HCF + LCA1
   rate = compartment * k53 * Va3
44. R44: Va53 => HCF + LCA1
   rate = compartment * k53 * Va53
45. R45: APC + LCA1 <=> APC:LCA1
   rate = compartment * (k50 * APC * LCA1 - k49 * APC_LCA1)
46. R46: APC + TM:IIa <=> TM:IIa:APC
   rate = compartment * (k46 * APC * TM_IIa - k45 * TM_IIa_APC)
47. R47: Xa + Va5 <=> Xa:Va5
   rate = compartment * (k28 * Xa * Va5 - k54 * Xa_Va5)
48. R48: Xa + Va3 <=> Xa:Va3
   rate = compartment * (k28 * Xa * Va3 - k54 * Xa_Va3)
49. R49: Xa:Va5 + II <=> Xa:Va5:II
   rate = compartment * (k30 * Xa_Va5 * II - k29 * Xa_Va5_II)
50. R50: Xa:Va5:II => Xa:Va5 + mIIa
   rate = compartment * k55 * Xa_Va5_II
51. R51: Xa:Va3 + II <=> Xa:Va3:II
   rate = compartment * (k30 * Xa_Va3 * II - k29 * Xa_Va3_II)
52. R52: Xa:Va3:II => Xa:Va3 + mIIa
   rate = compartment * k56 * Xa_Va3_II
53. R53: Xa:Va5 + mIIa => Xa:Va5 + IIa
   rate = compartment * k57 * Xa_Va5 * mIIa
54. R54: Xa:Va3 + mIIa => Xa:Va3 + IIa
   rate = compartment * k58 * Xa_Va3 * mIIa
55. R55: Xa:Va3 => HCF + LCA1 + Xa
   rate = compartment * k59 * Xa_Va3
56. R56: Xa:Va3:II => HCF + LCA1 + Xa + II
   rate = compartment * k59 * Xa_Va3_II
57. R57: IXa + X => IXa + Xa
   rate = compartment * k60 * IXa * X
58. R58: mIIa + V => mIIa + Va
   rate = compartment * k61 * mIIa * V
59. R59: TM + mIIa <=> TM:mIIa
   rate = compartment * (k44 * TM * mIIa - k43 * TM_mIIa)
60. R60: TM:mIIa + PC <=> TM:mIIa:PC
   rate = compartment * (k46 * TM_mIIa * PC - k45 * TM_mIIa_PC)
61. R61: TM:mIIa:PC => TM:mIIa + APC
   rate = compartment * k47 * TM_mIIa_PC
62. R62: TM:mIIa + ATIII => mIIa:ATIII + TM
   rate = compartment * k48 * TM_mIIa * ATIII
63. R63: Xa + Va53 <=> Xa:Va53
   rate = compartment * (k28 * Xa * Va53 - k54 * Xa_Va53)
64. R64: Xa:Va53 + II <=> Xa:Va53:II
   rate = compartment * (k30 * Xa_Va53 * II - k29 * Xa_Va53_II)
65. R65: Xa:Va53:II => Xa:Va53 + mIIa
   rate = compartment * k56 * Xa_Va53_II
66. R66: Xa:Va53 + mIIa => Xa:Va53 + IIa
   rate = compartment * k58 * Xa_Va53 * mIIa
67. R67: Xa:Va53 => HCF + LCA1 + Xa
   rate = compartment * k59 * Xa_Va53
68. R68: Xa:Va53:II => HCF + LCA1 + Xa + II
   rate = compartment * k59 * Xa_Va53_II
69. R69: II + Va <=> II:Va
   rate = compartment * (k63 * II * Va - k62 * II_Va)
70. R70: Xa:Va5 + APC => Xa:Va53 + APC
   rate = compartment * k64 * Xa_Va5 * APC

Parameters
k01 = 0.0031; k02 = 3.2e+06; k03 = 0.0031; k04 = 2.3e+07; k05 = 440000; k06 = 1.3e+07; k07 = 23000; k08 = 1.05; k09 = 2.5e+07; k10 = 6; k11 = 19; k12 = 2.2e+07
k13 = 2.4; k14 = 1e+07; k15 = 1.8; k16 = 7500; k17 = 237; k18 = 0.005; k19 = 1e+07; k20 = 0.001; k21 = 1e+08; k22 = 8.2; k23 = 22000; k24 = 0.006
k25 = 0.001; k26 = 2e+07; k27 = 0.075; k28 = 1.5e+08; k29 = 103; k30 = 1e+08; k31 = 63.5; k32 = 2.3e+08; k33 = 0.00036; k34 = 900000; k35 = 0.00011; k36 = 3.2e+08
k37 = 5e+07; k38 = 4200; k39 = 7100; k40 = 490; k41 = 7100; k42 = 230; k43 = 0.33; k44 = 1e+08; k45 = 100; k46 = 1e+08; k47 = 0.41; k48 = 7100
k49 = 0.7; k50 = 1e+08; k51 = 1; k52 = 0.192; k53 = 0.028; k54 = 0.15; k55 = 10.3; k56 = 10.3; k57 = 4.6e+07; k58 = 4.6e+07; k59 = 0.0035; k60 = 5700
k61 = 3e+06; k62 = 70; k63 = 1e+08; k64 = 4.05e+06